Schematic representation illustrating the interplay between the UV-B radiation and responses among ethylene (ET), nitric oxide (NO), and biologically active polyamines (PAs)
Unraveling the crosstalk among ethylene, nitric oxide, and polyamines in tailoring the abiotic stress resilience in plants. Arun Kumar Maurya, et al. Stress Biol. 2025 Dec;5(1). PMC11893965, F3

Schematic representation illustrating the interplay between the UV-B radiation and responses among ethylene (ET), nitric oxide (NO), and biologically active polyamines (PAs). (1–2) Plants perceive UV-B radiation through a specialized photoreceptor, Ultraviolet resistance locus 8 (UVR8), which undergoes monomerization. (3) The UVR8 monomer interacts with CONSTITUTIVELY PHOTOMORPHOGENIC1 (COP1), a ubiquitin ligase (3), and hinders its ability to poly-ubiquitinate the transcription factor ELONGATED HYPOCOTYL5 (HY5). (4) As a result, HY5 is spared from degradation, and its levels increase. (5) Together, UVR8 and COP1 orchestrate UV-B-induced photomorphogenesis and stress acclimation in plants by stomatal closure, UV-B induced gene expression (for flavonoid, anthocyanin, and polyamine synthesis. (6) When exposed to UV-B, UVR8 triggers the generation of molecules like ABA, NO and ET. (7) ABA is internalized in guard cell cytoplasm through an ABA importer. (8–9) ABA causes reactive oxygen species (ROS) generation and ROS/H2O2-induced NO synthesis through NR/NOS-like enzymes. (11, 11a-12) Increased ROS concentrations result in the opening of Ca2+ channel (10) and cytosolic Ca2+ dependent accumulation, leading to activation of CPK and independent pathway regulating Open Stomata 1 (OST1) cascade downstream. (13) Activated OST1 also induces membrane-bound NADPH oxidase to further contribute to the ROS pool. (14–15) Activated OST1 and cytosolically synthesized NO cause activation of anion channels and inhibition of cation (K+) channels leading to stomatal closure which limits water loss and prevents cell damage. (16) The UV-B radiation also causes ET synthesis through the UVR8 signaling module. (17, 9) Synthesized ET follows the ET signaling pathway and triggers the synthesis of H₂O₂ through polyamine oxidase (PAOs) which then induces the generation of another signaling molecule, NO via activation of nitrate reductase/ nitric oxide synthase-like (NR/NOSl) enzyme. Chs: Chalcone synthase

Text mining of the figure suggests these Homo sapiens genes: ABL2, RERE, DECR1, TCF23, PIK3C2A, RPN1, COP1, CARD16, RNY5, LYST
